Causal activity model. Organism: Mus musculus.

1. activity of Endod1 [PMID 35606358]
   occurs in: nucleus [PMID 35606358]

2. activity of Endod1 [PMID 35606358]
   is causally upstream of or within homologous recombination [PMID 35606358]

3. activity of Endod1 [PMID 35606358]
   is causally upstream of or within double-strand break repair [PMID 35606358]

4. activity of Endod1 [PMID 35606358]
   is causally upstream of or within DNA repair [PMID 35606358]

5. activity of Trp53 [PMID 35606358]
   is causally upstream of or within DNA repair [PMID 35606358]

Gene products: Endod1, Trp53

Model: Endod1, Trp53 mouse PMID:35606358